Reactions and enzymes of one metabolic pathway
1. geranyl diphosphate = (+)-bornyl diphosphate
   enzyme: (+)-bornyl diphosphate synthase (EC 5.5.1.8)
   note: natural substrates
   ids: KEGG R02007; MetaCyc GERANYL-DIPHOSPHATE-CYCLASE-RXN; SABIO-RK 2044; BRENDA BR266
2. geranyl diphosphate = (-)-bornyl diphosphate
   enzyme: (-)-bornyl diphosphate synthase (EC 5.5.1.22); (+)-bornyl diphosphate synthase (EC 5.5.1.8)
   note: natural substrates
   ids: MetaCyc RXN-13002; BRENDA BR50817
3. (+)-borneol + NAD+ = (+)-camphor + NADH + H+
   enzyme: (+)-borneol dehydrogenase (EC 1.1.1.198)
   note: natural substrates
   ids: KEGG R02944; MetaCyc +-BORNEOL-DEHYDROGENASE-RXN; BRENDA BR29247
4. (-)-borneol + NAD+ = (-)-camphor + NADH + H+
   enzyme: (-)-borneol dehydrogenase (EC 1.1.1.227)
   note: natural substrates
   ids: KEGG R02945; MetaCyc --BORNEOL-DEHYDROGENASE-RXN; BRENDA BR29266
Gene names in square brackets are Swiss-Prot proteins with that EC number.

Pathway: camphor biosynthesis (BRENDA pathway; reactions matched in BKMS-react)